# Quillaic acid 3-O-beta-D-xylosyl-1,3-(beta-D-galactosyl-1,2)-beta-D-glucuronide-28-O-beta-D-apiosyl-1,3-beta-D-xylosyl-1,4-alpha-L-rhamnosyl-1,2-beta-D-fucoside
KEGG compound C22664
Also called: Quillaic acid 3-O-beta-D-Xyl-(1->3)-[beta-D-Gal-(1->2)]-beta-D-GlcA-28-O-beta-D-Api-(1->3)-O-beta-D-Xyl-(1->4)-alpha-L-Rha-(1->2)-beta-D-Fuc

## Properties
* Formula: C69H108O36
* Exact mass: 1512.6620
* Mol weight: 1513.57

## Reactions
* Quillaic acid 3-O-beta-D-xylosyl-1,3-(beta-D-galactosyl-1,2)-beta-D-glucuronide-28-O-beta-D-xylosyl-1,4-alpha-L-rhamnosyl-1,2-beta-D-fucoside + UDP-apiose <=> Quillaic acid 3-O-beta-D-xylosyl-1,3-(beta-D-galactosyl-1,2)-beta-D-glucuronide-28-O-beta-D-apiosyl-1,3-beta-D-xylosyl-1,4-alpha-L-rhamnosyl-1,2-beta-D-fucoside + UDP (R13162, EC 2.4.2.-)
* Quillaic acid 3-O-beta-D-xylosyl-1,3-(beta-D-galactosyl-1,2)-beta-D-glucuronide-28-O-beta-D-apiosyl-1,3-beta-D-xylosyl-1,4-alpha-L-rhamnosyl-1,2-beta-D-fucoside <=> Quillaic acid 3-O-beta-D-xylosyl-1,3-(beta-D-galactosyl-1,2)-beta-D-glucuronide 28-O-beta-D-apiosyl-1,3-beta-D-xylosyl-1,4-(beta-D-glucosyl-1,3)-alpha-L-rhamnosyl-1,2-(alpha-L-rhamnosyl-1,3)-4-O-acetyl-beta-D-fucoside (R13165)

## Pathways
* Biosynthesis of various plant secondary metabolites (map00999)
* Metabolic pathways (map01100)
* Biosynthesis of secondary metabolites (map01110)

## Modules
* QS-7 biosynthesis, 2,3-epoxysqualene => QS-7 (M00971)

## Cross-references
* CAS: 107105-13-5
* PubChem: 497620023
